arctigenin and isoarctigenin biosynthesis

Organisms with evidence: Anthriscus sylvestris, Carthamus tinctorius, Forsythia koreana
Source: PlantCyc 17.0

Reactions in order:
1. S-adenosyl-L-methionine + (-)-matairesinol => isoarctigenin + S-adenosyl-L-homocysteine + H+ (EC 2.1.1; RXN-16365)
   enzyme: matairesinol 4-O-methyltransferase [Forsythia koreana], encoded by FkOMT72. Note: Utilizing a cDNA library generated from leaves and flowers of Forsythia koreana and probing with the OMT gene (ctmromt) encoding the matairesinol 4'-O-methyltransferase of Carthamus tinctorius the cDNA (FkOMT72) encoding a matairesinol monomethyltransferase was identified, cloned and expressed in E. coli. The recombinant purified protein was shown to catalyze the regiospecific monomethylation of the 4-position of (-)-matairesinol yielding exclusively the pure (-)-enantiomer of isoarctigenin. This conversion had been shown earlier in assays with crude protein extracts from Forsythia intermedia which however also produced the (-)-enantiomer of arctigenin which was not produced at all by the matairesinol monomethyltransferase encoded by FkOMT72 in Forsythia koreana. The OMT regiospecifically monomethylates the 4-position of (-)-matairesinol to form isoarctigenin and therefore represents a matairesinol 4-O-methyltransferase differing significantly from the product formation of the MROMT (Anthriscus sylvestris) and ctmromt (Carthamus tinctorius) encoded matairesinol 4'-O-methyltransferases. However, like the latter OMT's it could be verified that the matairesinol 4-O-methyltransferase (FkOMT72) was substrate enantiomer specific and only accepted the (-)-enantiomer out of a racemic mix of (+/-)-matairesinol.
2. S-adenosyl-L-methionine + (-)-matairesinol => arctigenin + S-adenosyl-L-homocysteine + H+ (EC 2.1.1; RXN-16364)
   enzyme: matairesinol 4'-O-methyltransferase [Anthriscus sylvestris], encoded by MROMT. Note: A cDNA isolated from Anthriscus sylvestris and shown to encode a matairesinol O- methyltransferase (OMT) was used to determine the substrate enantiomer specificity of the OMT. The gene (MROMT) was expressed in E. coli and purified to homogeneity. The recombinant Anthriscus OMT was shown to regioselectively monomethylate (-)-matairesinol at the 4'-position generating the pure (-)-enantiomer of arctigenin. The Anthriscus sylvestris matairesinol 4'-O-methyltransferase showed a high sequence similarity with the matairesinol 4'-O-methyltransferase identified in Carthamus tinctorius (ctmromt) and also matched regioselectivity and enantiomer preference of ctmromt but differed in the acceptance of flavonoids. Whereas the ctmromt encoded matairesinol 4'-O-methyltransferase efficiently methylated apigenin, the MROMT encoded matairesinol 4'-O-methyltransferase from Anthriscus was unable to do so. In addition, it could be verified that the matairesinol 4'-O-methyltransferase (MROMT) was substrate enantiomer specific and only accepted the (-)-enantiomer out of a mix of (+/-)-matairesinol.
   enzyme: matairesinol 4'-O-methyltransferase [Carthamus tinctorius], encoded by ctmromt. Note: The enzymatic activity to monomethylate (-)-matairesinol has been detected in crude protein extracts from Carthamus tinctorius. Utilizing a cDNA library generated from Carthamus tinctorius seeds the cDNA (ctmromt) encoding for a O-methyltransferase which accepted (-)-matairesinol was identified, cloned and recombinant expressed in E. coli. The protein was purified to homogeneity and tested in biochemical assays for substrate specificity. It could be demonstrated that ctmromt encoded a matairesinol O-methyltransferase (OMT) which catalyzed the regioselective monomethylation of (-)-matairesinol at the 4'-position generating the pure (-)-enantiomer of arctigenin. The S-adenosyl-L-methionine binding motifs A, B, C and conserved domains I, II, III, IV and V found in all plant OMTs were all present in the Carthamus tinctorius matairesinol methyltransferase which was independent of Mg2+ and belonged in the P1-OMT II clade. In addition, it could be verified that the matairesinol 4'-O-methyltransferase was substrate enantiomer specific and only accepted the (-)-enantiomer out of a racemic mix of (+/-)-matairesinol.

Genes (3): FkOMT72, MROMT, ctmromt

Identifier: PWY-7631
Pathway class: Lignan Biosynthesis
Linked pathways: (-)-matairesinol -> matairesinol biosynthesis
Expected taxonomic range: Magnoliopsida
References: PMID 16452235, 20232300, 23287053, 24660468, 8568830, 12913279, 18180122, 16636966, 6280885, 15313439, 22095235, 11142847, 15599432, 23161544, 12162547

Summary:
Arctigenin is a lignan with an astounding spectrum of documented pharmacological activities. It has been reported to possess antitumor activities, acting selectively against cancer cells under glucose deprivation [PMID 16452235, 20232300]. Interestingly, it could be demonstrated that only the (-)-enantiomer of arctigenin expressed the cytotoxicity that inhibited nutrient-starved human pancreatic PANC-1 cancer cells [PMID 24660468] pointing out a seminal strategy to develop more potent drugs [PMID 23287053]. Moreover, arctigenin has also been considered a lead structure for the development of inhibitors of human immunodeficiency virus type-1 integrase, the protein responsible for integrating retroviral DNA into host cell chromosomal DNA [PMID 8568830]. In addition, arctigenin exhibits antiproliferative, hepatoprotective [PMID 12913279], anti-inflammatory [PMID 18180122] and pain-relieving activities [PMID 16636966], the latter considered promising for developing treatments of rheumatic arthritis and gynopathic disorders. Remarkable are also the reported suppressive activities against a variety of enzymes such as the cyclic AMP phosphodiesterase [PMID 6280885] and the mitogen-activated protein (MAP) kinase associated with tumor necrosis factor-α (TNF-α) expression [PMID 15313439]. Arctigenin also activated AMP-activated protein kinase (AMPK) involved in glucose and lipid metabolism which is potential useful in treatments of type 2 diabetes [PMID 22095235]. On a plant physiological level arctigenin had been reported to be involved in stimulatory allelopathy as it was identified as growth-promoting factor secreted from germinating Arctium lappa (burdock) seeds which significantly increased the shoot growth of Celosia cristata (cockscomb). The lignan arctigenin is also a component frequently found in heartwood [PMID 11142847] where it is proposed to contribute, together with a variety of norlignans (see hinokiresinol biosynthesis), to the prevention of heart rot caused by heart-rot fungi [PMID 15599432] and appears to be wide-spread amongst plants. In general, the biosynthetic routes of lignans often display unique stereochemical particularities which is illuminating for bioorganic synthesis of chiral pharmaceuticals [PMID 23161544] and biomimetic chemistry highlighting the impressive diversity in the biosynthesis of lignans [PMID 12162547]. Matairesinol which is the branch point towards yatein biosynthesis II (yatein) and hinokinin biosynthesis (pluviatolide), both proposed to be involved in the making of the antitumor compound podophyllotoxin (see 6-methoxypodophyllotoxin biosynthesis), is also substrate for the formation of arctigenin and isoarctigenin. The regioselectivity and substrate enantiomer specificity of the respective O-methylation reaction(s) involved is very distinctive and dependent on the plant species. The matairesinol 4'-O-methyltransferase characterized from Carthamus tinctorius (ctmromt) and Anthriscus sylvestris (MROMT) only accepts the (-)-enantiomer out of a racemic mix of (+/-)-matairesinol forming arctigenin. However, the matairesinol 4-O-methyltransferase isolated from Forsythia koreana (FkOMT72) yielded isoarctigenin from the same racemic mix of (+/-)-matairesinol, hence differing significantly from the product formation of the MROMT (Anthriscus sylvestris) and ctmromt (Carthamus tinctorius) encoded matairesinol 4'-O-methyltransferases.
